Signed signalling graph, receptors to effectors. Organism: Homo sapiens.

ATR activates (+) TP53; CHEK1
CHEK1 activates (+) TP53
BBC3 activates (+) TP53; TP53AIP1
TP53AIP1 activates (+) CYCS
ATM activates (+) TP53; CHEK2
CHEK2 activates (+) TP53
CDKN2A inhibits (-) MDM2
APAF1 activates (+) CASP9
CDKN1A inhibits (-) CDK2 CCNE1; CDK4 CCND1
CDK4 CCND1 (any of CDK4, CDK6, CCND1, CCND2, CCND3) activates (+) Cell cycle
CDK2 CCNE1 (any of CDK2, CCNE1, CCNE2) activates (+) Cell cycle
MDM4 activates (+) MDM2
MDM4 inhibits (-) TP53
TP53 activates (+) SIAH1; SFN; TSC2; PPM1D; TP73; CCNG1; RFWD2; IGFBP3; RRM2B; DDB2; STEAP3; PTEN; SERPINB5; CD82; THBS1; GADD45G; SERPINE1; ADGRB1; CDKN1A; ZMAT3; EI24; FAS; GTSE1; BAX; PIDD1; TNFRSF10B; MDM2; RCHY1; PERP; SHISA5; SESN3; PMAIP1; RPRM
PMAIP1 activates (+) Apoptosis
SIAH1 activates (+) CYCS
SHISA5 activates (+) Apoptosis
PERP activates (+) Apoptosis
GADD45G (any of GADD45G, GADD45A, GADD45B) inhibits (-) CDK1 CCNB3
RCHY1 activates (+) Ubl conjugation pathway
MDM2 activates (+) Host-virus interaction
MDM2 inhibits (-) MDM4; TP53
TNFRSF10B activates (+) CASP8
CASP8 activates (+) CASP3
CASP8 inhibits (-) BID
BID activates (+) CYCS
CYCS activates (+) CASP9
CASP9 activates (+) CASP3
CASP3 activates (+) Apoptosis
PIDD1 activates (+) Apoptosis
BAX activates (+) Apoptosis
FAS activates (+) Apoptosis
EI24 (any of EI24, TP53I3) activates (+) Apoptosis
ZMAT3 activates (+) Apoptosis
GADD45G (any of GADD45G, GADD45A, GADD45B) activates (+) Apoptosis / Cell cycle
IGFBP3 inhibits (-) IGF1
THBS1 activates (+) Unfolded protein response
PTEN activates (+) Apoptosis
STEAP3 activates (+) Cell cycle
DDB2 activates (+) DNA damage
RRM2B (any of RRM2B, RRM2) activates (+) DNA damage / DNA replication
IGFBP3 activates (+) Apoptosis
RFWD2 activates (+) Ubl conjugation pathway
CCNG1 (any of CCNG1, CCNG2) activates (+) Cell cycle
TP73 activates (+) Cell cycle
PPM1D activates (+) Cell cycle
TSC2 activates (+) Host-virus interaction
SFN inhibits (-) CDK1 CCNB3
CDK1 CCNB3 (any of CDK1, CCNB3, CCNB1, CCNB2) activates (+) Cell cycle
SIAH1 activates (+) Cell cycle

Genes (68): ADGRB1, APAF1, ATM, ATR, BAX, BBC3, BID, CASP3, CASP8, CASP9, CCNB1, CCNB2, CCNB3, CCND1, CCND2, CCND3, CCNE1, CCNE2, CCNG1, CCNG2, CD82, CDK1, CDK2, CDK4, CDK6, CDKN1A, CDKN2A, CHEK1, CHEK2, COP1, CYCS, DDB2, EI24, FAS, GADD45A, GADD45B, GADD45G, GTSE1, IGF1, IGFBP3, MDM2, MDM4, PERP, PIDD1, PMAIP1, PPM1D, PTEN, RCHY1, RPRM, RRM2, RRM2B, SERPINB5, SERPINE1, SESN1, SESN2, SESN3, SFN, SHISA5, SIAH1, STEAP3, THBS1, TNFRSF10B, TP53, TP53AIP1, TP53I3, TP73, TSC2, ZMAT3

Pathway: p53 signaling pathway